MNXR185725: isoleucine N-monooxygenase

Reaction: CO2 + 2 Flavin + (1E,2S)-2-methylbutanal oxime + 3 H2O = 2 Reduced flavin + L-isoleucine + 2 O2
Not balanced or not checked.
Compounds:
- CO2 (MNXM13; chebi:16526), CO2, charge 0, SMILES O=C=O
- Flavin (MNXM729101; seedM:cpd11630), C12H9N4O2*, charge 0, SMILES [*]N1C2=CC(C)=C(C)C=C2N=C2C(=O)NC(=O)N=C21
- (1E,2S)-2-methylbutanal oxime (MNXM730034; chebi:134628), C5H11NO, charge 0, SMILES CC[C@H](C)/C=N/O
- H2O (WATER; mnx:WATER), H2O, charge 0, SMILES [H]O[H]
- Reduced flavin (MNXM728242; seedM:cpd21035), C12H11N4O2*, charge 0, SMILES [*]N1C2=CC(C)=C(C)C=C2NC2C(=O)NC(=O)N=C21
- L-isoleucine (MNXM728337; chebi:58045), C6H13NO2, charge 0, SMILES CC[C@H](C)[C@H]([NH3+])C(=O)[O-]
- O2 (MNXM735438; chebi:15379), O2, charge 0, SMILES O=O
EC numbers: 1.14.14.39 (isoleucine N-monooxygenase)

The same reaction in each source database:
- ModelSEED rxn44440: 2 O2 + L-Isoleucine + 2 Reduced flavin = 3 H2O + CO2 + 2 H+ + 2 Flavin + (E)-2-methylbutanal oxime
